# C1c-C1d:*-O1a:C1a+C1b+C1y-C1a+C1b+C1y
KEGG reaction class RC00521 (atom-type changes at the reaction centre, the different atoms and the matched atoms)

Substrate-product pairs
Cholesterol / 20alpha-Hydroxycholesterol
11-Oxocucurbitadienol / 11-Carbonyl-20beta-hydroxycucurbitadienol

Reactions
Cholesterol + Oxygen + 2 H+ + 2 Reduced adrenal ferredoxin <=> 20alpha-Hydroxycholesterol + H2O + 2 Oxidized adrenal ferredoxin (R01454)
11-Oxocucurbitadienol + [Reduced NADPH---hemoprotein reductase] + Oxygen <=> 11-Carbonyl-20beta-hydroxycucurbitadienol + [Oxidized NADPH---hemoprotein reductase] + H2O (R12831)

Pathways
Steroid hormone biosynthesis (rn00140)
Biosynthesis of various alkaloids (rn00996)
Metabolic pathways (rn01100)
Biosynthesis of secondary metabolites (rn01110)

Orthologs
cholesterol monooxygenase (side-chain-cleaving) [EC:1.14.15.6] (K00498)
cucurbitadienol 11-hydroxylase / 11-oxocucurbitadienol 20-hydroxylase [EC:1.14.14.71 1.14.14.-] (K25060)
